MNXR117847: very-long-chain (3R)-3-hydroxyacyl-CoA dehydratase

Reaction: (2E,11Z,14Z,17Z)-eicosatetraenoyl-CoA + H2O = (3R)-hydroxy-(11Z,14Z,17Z)-eicosatrienoyl-CoA
Mass and charge balanced.
Compounds:
- (2E,11Z,14Z,17Z)-eicosatetraenoyl-CoA (MNXM1104951; chebi:76456), C41H62N7O17P3S, charge -4, SMILES CC/C=C\C/C=C\C/C=C\CCCCCCC/C=C/C(=O)SCCNC(=O)CCNC(=O)[C@H](O)C(C)(C)COP(=O)([O-])OP(=O)([O-])OC[C@H]1O[C@@H](N2C=NC3=C2N=CN=C3N)[C@H](O)[C@@H]1OP(=O)([O-])[O-]
- H2O (WATER; mnx:WATER), H2O, charge 0, SMILES [H]O[H]
- (3R)-hydroxy-(11Z,14Z,17Z)-eicosatrienoyl-CoA (MNXM97394; chebi:76455), C41H64N7O18P3S, charge -4, SMILES CC/C=C\C/C=C\C/C=C\CCCCCCC[C@@H](O)CC(=O)SCCNC(=O)CCNC(=O)[C@H](O)C(C)(C)COP(=O)([O-])OP(=O)([O-])OC[C@H]1O[C@@H](N2C=NC3=C2N=CN=C3N)[C@H](O)[C@@H]1OP(=O)([O-])[O-]
EC numbers: 4.2.1.134 (very-long-chain (3R)-3-hydroxyacyl-CoA dehydratase)

The same reaction in each source database:
- MetaCyc RXN-13001: (3R,11Z,14Z,17Z)-3-hydroxyicosatrienoyl-CoA => (2E,11Z,14Z,17Z)-icosatetraenoyl-CoA + H2O
- Rhea 39439: (3R)-hydroxy-(11Z,14Z,17Z)-eicosatrienoyl-CoA = (2E,11Z,14Z,17Z)-eicosatetraenoyl-CoA + H2O
- ModelSEED rxn40580: 3-hydroxy-eicosatrienoyl-CoA = H2O + (2E,11Z,14Z,17Z)-eicosatetraenoyl-CoA
